BioModels BIOMD0000001032: Al-Tuwairqi2020 - Dynamics of cancer radiovirotherapy - Phase II treatment

Organism: Homo sapiens
Publication: PMID 32738266
Annotated as: NCIT:C15313, NCIT:C62713, NCIT:C15438, DOID:162, GO:0002837

This ordinary differential equation model of cancer radiovirotherapy dynamics is described in the publication: Salma M. Al-Tuwairqi, Najwa O. Al-Johani, Eman A. Simbawa, "Modeling dynamics of cancer radiovirotherapy", Journal of Theoretical Biology, Volume 506, 2020, 110405, ISSN 0022-5193, DOI: 10.1016/j.jtbi.2020.110405.
Comment: This model is represented by the equations in system (14) of the publication manuscript and describes the cancer-virus interactions for the Phase II radiovirotherapy treatment.
Abstract: Advances in genetic engineering have paved the way for a new therapy for cancer, which is called virotherapy. This treatment uses genetically engineered viruses which selectively infect, replicate in, and destroy cancer cells without damaging normal cells. Furthermore, current research and clinical trials have indicated that these viruses can be delivered as single agents or in combination with other therapies. In this paper, we propose systems of ordinary differential equations for modeling the dynamics of aggressive tumor growth under radiovirotherapy treatment. We divide the treatment period into two phases; consequently, we present two mathematical models. First, we formulate the virotherapy model as Phase I of the treatment. Then we extend the model to include radiotherapy in combination with virotherapy as Phase II of the treatment. Comprehensive qualitative analyses of both models are conducted. Furthermore, numerical experiments are performed in order to support the analytical results. An analysis of the parameters is also carried out to investigate their effects on the outcome of the treatment. Overall, the analytical results reveal that radiovirotherapy is more effective than, and a good alternative to, virotherapy, as it is capable of eradicating tumors completely.

Compartments: Whole_organism (size 1) NCIT:C13413

Species
- uninfected_cancer_cells: initial 0.4; CL:0001063; CHEBI:144829; EFO:0001460
- infected_cancer_cells: initial 0; CL:0001063; BTO:0000152; CHEBI:144829
- free_virus: initial 0.1; NCIT:C717
- damaged_cancer_cells: initial 0; CL:0001063; CHEBI:144829

Reactions
1. uninfected_cancer_cell_growth: (nothing) => uninfected_cancer_cells
   rate = Whole_organism * Rate_Law_for_uninfected_cancer_cell_growth(uninfected_cancer_cells, f)
   GO:0008283
2. cancer_cell_infection: uninfected_cancer_cells => infected_cancer_cells
   modifier: free_virus (raises the rate)
   rate = Whole_organism * Rate_Law_for_cancer_cell_infection(uninfected_cancer_cells, free_virus)
   NCIT:C3439
3. infected_cancer_cell_lysis: infected_cancer_cells => free_virus
   rate = Whole_organism * k1 * infected_cancer_cells
   with k1 = 1
   GO:0044659, GO:0008219
4. virus_infection/removal: free_virus => (nothing)
   modifier: uninfected_cancer_cells (raises the rate)
   rate = Whole_organism * Rate_Law_for_virus_infection_removal(m, uninfected_cancer_cells, free_virus, h)
   GO:0046718
5. radiotherapy_uninfected_cells: uninfected_cancer_cells => damaged_cancer_cells
   rate = Whole_organism * alpha_1 * uninfected_cancer_cells
   GO:0071478, NCIT:C61555
6. radiotherapy_infected_cells: infected_cancer_cells => damaged_cancer_cells
   rate = Whole_organism * alpha_2 * infected_cancer_cells
   GO:0071478, NCIT:C61555
7. damaged_cell_removal: damaged_cancer_cells => (nothing)
   rate = Whole_organism * alpha_3 * damaged_cancer_cells
   GO:0008219

Functions
- Rate_Law_for_uninfected_cancer_cell_growth(x, f) = f * x
- Rate_Law_for_cancer_cell_infection(x, v) = x * v
- Rate_Law_for_virus_infection_removal(m, x, v, h) = m * x * v + h * v

Parameters
f = 0; h = 0.15; m = 0.02; alpha_1 = 0; alpha_2 = 0; alpha_3 = 0

Events
- radiotherapy: when time >= 35, set alpha_1 = 0.5, alpha_2 = 0.5, alpha_3 = 0.9